# AYR1, acylglycerone-phosphate reductase (Saccharomyces cerevisiae S288c)

Lipid-related gene in the LIPID MAPS Proteome Database (LMP007137). Gene ID 854682. UniProt P40471.

Synonyms: GBG1
EC Number: 1.1.1.101
Biophysicochemical Properties: Kinetic parameters: KM=20 uM for NADPH {ECO:0000269 PubMed:1512203}; KM=15 uM for hexadecyl dihydroxyacetone-phosphate {ECO:0000269 PubMed:1512203}; Vmax=3.8 nmol/min/mg enzyme for hexadecyl dihydroxyacetone- phosphate {ECO:0000269 PubMed:1512203}; pH dependence: Optimum pH is 6.7-7.2. {ECO:0000269 PubMed:1512203}; Temperature dependence: Optimum temperature is 40 degrees Celsius. Thermostable for 10 min up to 45 degrees Celsius. {ECO:0000269 PubMed:1512203};
Catalytic Activity: 1-palmitoylglycerol 3-phosphate + NADP(+) = palmitoylglycerone phosphate + NADPH.
Enzyme Regulation: Inhibited by divalent cations and N- ethylmaleimide. Activity is reduced under anaerobic growth conditions. {ECO:0000269 PubMed:1512203}.
Function: Can convert acyl and alkyl dihydroxyacetone-phosphate (DHAP) into glycerolipids and ether lipids, respectively. Required for the biosynthesis of phosphatidic acid via the DHAP pathway, where it reduces 1-acyl DHAP to lysophosphatidic acid (LPA). Required for spore germination. {ECO:0000269 PubMed:10617610}.
Similarity: Belongs to the short-chain dehydrogenases/reductases (SDR) family. {ECO:0000305}.
Subcellular Location: Lipid droplet. Endoplasmic reticulum.
KEGG pathways: Ether lipid metabolism; Glycerophospholipid metabolism
BioCyc pathways: superpathway phosphatidate biosynthesis (yeast)
GO function: acylglycerone-phosphate reductase activity (IMP); triglyceride lipase activity (IDA)
GO process: phosphatidic acid biosynthetic process (IMP); triglyceride catabolic process (IGI)
GO component: endoplasmic reticulum (IDA); lipid particle (IDA)
Domains: Glucose/ribitol dehydrogenase; NAD(P)-binding domain; Short-chain dehydrogenase/reductase SDR; Short-chain dehydrogenase/reductase, conserved site